Glucose catabolism pathways and transport systems of strain A4B-17
Genomic Analysis of Microbulbifer sp. Strain A4B-17 and the Characterization of Its Metabolic Pathways for 4-Hydroxybenzoic Acid Synthesis. Jun Tian, et al. Front Microbiol. 2018;9:3115. PMC6305291, F5

Overview of the glucose catabolism pathways and transport systems of strain A4B-17. 4HBA and parabens are produced through the shikimate pathway. G6P, glucose-6-phosphate; F6P, fructose-6-phosphate; FBP, fructose-1,6-bisphosphate; DHAP, deoxy-arabinoheptulosonate-7-phosphate; GAP, glyceraldehyde-3-phosphate; GBP, glycerate-1,3-diphosphate; G3P, glycerate-3-phosphate; G2P, glycerate-2-phosphate; PEP, phosphoenolpyruvate; 6PGL, D-glucono-1,5-lactone 6-phosphate; 6PG, 6-phospho-D-gluconate; KDPG, 2-dehydro-3-deoxy-6-phospho-D-gluconate; Ru5P, ribose-5-phosphate; X5P, xylulose-5-phosphate; Ri5P, ribose-5-phosphate; S7P, sedoheptulose-7-phosphate; E4P, erythrose-4-phosphate; DHQ, 3-dehydroquinate; DHS, 3-dehydroshikimate; 3PSA, 3-phosphoshikimate; 3PEPS, 3-phospho-5-enoylpyruvylshikimate; and 4HBA, 4-hydroxybenzoate.

Text mining of the figure suggests these Homo sapiens genes: 100187907, PTS, NONO
